An enzyme

Reaction:
octan-1-ol + NAD+ = octanal + NADH + H+

Reactions in KEGG:
1-Octanol + NAD+ <=> Octanal + NADH + H+ (R02878)

Substrates:
octan-1-ol; NAD+

Products:
octanal; NADH; H+

This enzyme is octanol dehydrogenase.
EC 1.1.1.73
Class: Oxidoreductases > Acting on the CH-OH group of donors > With NAD+ or NADP+ as acceptor
Systematic name: octan-1-ol:NAD+ oxidoreductase
Also called: 1-octanol dehydrogenase; octanol:NAD+ oxidoreductase

Comment:
Acts, less rapidly, on other long-chain alcohols.

History:
EC 1.1.1.73 created 1972

References:
Roche B and Azoulay E. [Regulation of the alcohol dehydrogenases Saccharomyces cerevisiae] Eur J Biochem 8:426-34 (1969) PMID:4308448
